microRNA: hsa-miR-373-5p
Species: Mus musculus
Database: miRTarBase
Content: experimentally tested microRNA to target interactions; genes are those of the organism named

Weak evidence from HITS-CLIP聽, PMID 24038734 (1):
Dhodh
